MNXR153122: benzylsuccinate fumarate-lyase

Reaction: (R)-2-benzylsuccinate (MNXM732986) = fumarate (MNXM737340) + toluene (MNXM889)
Mass and charge balanced.
EC numbers: 4.1.99.11 (benzylsuccinate synthase)

The same reaction in each source database:
- KEGG R05598 (benzylsuccinate fumarate-lyase): Toluene + Fumarate <=> Benzylsuccinate
- MetaCyc RXN-863: (R)-2-benzylsuccinate <= toluene + fumarate
- Rhea 10416: toluene + fumarate = (R)-2-benzylsuccinate
- ModelSEED rxn03877 (Benzylsuccinate fumarate-lyase; R05598; benzylsuccinate fumarate-lyase; benzylsuccinate fumarate-lyase (toluene-forming); benzylsuccinate synthase): Fumarate + Toluol = Benzylsuccinate
